EC 1.11.1.19: dye decolorizing peroxidase (BRENDA) (part 6 of 7)

Zitare, U.A.; Habib, M.H.; Rozeboom, H.; Mascotti, M.L.; Todorovic, S.; Fraaije, M.W. Mutational and structural analysis of an ancestral fungal dye-decolorizing peroxidase (2021), FEBS J., 288, 3602-3618 .
Organisms: Basidiomycota sp.
Substrates and products: 2,2'-azino-bis(3-ethylbenzothiazoline-6-sulfonic acid) + H2O2 + H+ -> oxidized 2,2'-azino-bis(3-ethylbenzothiazoline-6-sulfonic acid) + H2O; Direct Blue 71 + H2O2 + H+ -> oxidized Direct Blue 71 + H2O; Direct Red 80 + H2O2 + H+ -> oxidized Direct Red 80 + H2O; Mn2+ + H2O2 + H+ -> Mn3+ + 2 H2O; no activity with thioanisole; Reactive Black 5 + H2O2 + H+ -> oxidized Reactive Black 5 + H2O; Reactive Blue 19 + H2O2 + H+ -> oxidized Reactive Blue 19 + H2O; Reactive Red 2 + H2O2 + H+ -> oxidized Reactive Red 2 + H2O
Cofactors: heme
Inhibitors (-): 2,2'-azino-bis(3-ethylbenzothiazoline-6-sulfonic acid); Direct blue 71; Reactive Blue 19
Ki: 0.003 mM for Direct blue 71 (wild type enzyme, at pH 3.0 and 25°C); 0.032 mM for 2,2'-azino-bis(3-ethylbenzothiazoline-6-sulfonic acid) (mutant enzyme D222E/R390K, at pH 3.0 and 25°C); 0.047 mM for 2,2'-azino-bis(3-ethylbenzothiazoline-6-sulfonic acid) (mutant enzyme R390K, at pH 3.0 and 25°C); 0.072 mM for 2,2'-azino-bis(3-ethylbenzothiazoline-6-sulfonic acid) (wild type enzyme, at pH 3.0 and 25°C); 0.078 mM for Reactive Blue 19 (wild type enzyme, at pH 3.0 and 25°C); 0.079 mM for 2,2'-azino-bis(3-ethylbenzothiazoline-6-sulfonic acid) (mutant enzyme D222A, at pH 3.0 and 25°C); 0.09 mM for 2,2'-azino-bis(3-ethylbenzothiazoline-6-sulfonic acid) (mutant enzyme D222E, at pH 3.0 and 25°C); 0.19 mM for 2,2'-azino-bis(3-ethylbenzothiazoline-6-sulfonic acid) (mutant enzyme R390A, at pH 3.0 and 25°C)
KM: 0.00023 mM for 2,2'-azino-bis(3-ethylbenzothiazoline-6-sulfonic acid) (mutant enzyme D222A, at pH 3.0 and 25°C); 0.0029 mM for Direct Red 80 (wild type enzyme, at pH 3.0 and 25°C); 0.0033 mM for 2,2'-azino-bis(3-ethylbenzothiazoline-6-sulfonic acid) (mutant enzyme D222E, at pH 3.0 and 25°C); 0.0042 mM for Reactive Black 5 (mutant enzyme D222A, at pH 3.0 and 25°C); 0.006 mM for Reactive Black 5 (mutant enzyme R390A, at pH 3.0 and 25°C); 0.0068 mM for Reactive Red 2 (wild type enzyme, at pH 3.0 and 25°C); 0.0089 mM for Reactive Black 5 (mutant enzyme D222E, at pH 3.0 and 25°C); 0.01 mM for Reactive Black 5 (mutant enzyme D222E/R390K, at pH 3.0 and 25°C); 0.011 mM for 2,2'-azino-bis(3-ethylbenzothiazoline-6-sulfonic acid) (mutant enzyme R390A, at pH 3.0 and 25°C); 0.013 mM for Reactive Black 5 (wild type enzyme, at pH 3.0 and 25°C); 0.013 mM for Direct blue 71 (wild type enzyme, at pH 3.0 and 25°C); 0.013 mM for 2,2'-azino-bis(3-ethylbenzothiazoline-6-sulfonic acid) (mutant enzyme R390K, at pH 3.0 and 25°C); 0.013 mM for Reactive Black 5 (mutant enzyme R390K, at pH 3.0 and 25°C); 0.015 mM for 2,2'-azino-bis(3-ethylbenzothiazoline-6-sulfonic acid) (mutant enzyme D222E/R390K, at pH 3.0 and 25°C); 0.018 mM for 2,2'-azino-bis(3-ethylbenzothiazoline-6-sulfonic acid) (wild type enzyme, at pH 3.0 and 25°C); 0.031 mM for H2O2 (mutant enzyme R390K, at pH 3.0 and 25°C); 0.039 mM for H2O2 (wild type enzyme, at pH 3.0 and 25°C); 0.042 mM for Reactive Blue 19 (wild type enzyme, at pH 3.0 and 25°C); 0.061 mM for H2O2 (mutant enzyme D222E/R390K, at pH 3.0 and 25°C); 0.095 mM for H2O2 (mutant enzyme D222E, at pH 3.0 and 25°C); 1.93 mM for H2O2 (mutant enzyme D222A, at pH 3.0 and 25°C); 4.18 mM for H2O2 (mutant enzyme R390A, at pH 3.0 and 25°C); 80 mM for Mn2+ (wild type enzyme, at pH 3.0 and 25°C)
kcat: 0.002 s-1 for Reactive Black 5 (mutant enzyme D222A, at pH 3.0 and 25°C); 0.015 s-1 for Reactive Black 5 (mutant enzyme D222E/R390K, at pH 3.0 and 25°C); 0.036 s-1 for 2,2'-azino-bis(3-ethylbenzothiazoline-6-sulfonic acid) (mutant enzyme D222A, at pH 3.0 and 25°C); 0.038 s-1 for Reactive Black 5 (mutant enzyme D222E, at pH 3.0 and 25°C); 0.04 s-1 for Direct Red 80 (wild type enzyme, at pH 3.0 and 25°C); 0.11 s-1 for Reactive Black 5 (mutant enzyme R390A, at pH 3.0 and 25°C); 0.12 s-1 for Reactive Black 5 (mutant enzyme R390K, at pH 3.0 and 25°C); 0.14 s-1 for 2,2'-azino-bis(3-ethylbenzothiazoline-6-sulfonic acid) (mutant enzyme R390A, at pH 3.0 and 25°C); 0.19 s-1 for Reactive Red 2 (wild type enzyme, at pH 3.0 and 25°C); 0.2 s-1 for Direct blue 71 (wild type enzyme, at pH 3.0 and 25°C); 0.28 s-1 for H2O2 (mutant enzyme D222A, at pH 3.0 and 25°C); 0.47 s-1 for H2O2 (mutant enzyme R390A, at pH 3.0 and 25°C); 0.5 s-1 for Mn2+ (wild type enzyme, at pH 3.0 and 25°C); 0.58 s-1 for Reactive Black 5 (wild type enzyme, at pH 3.0 and 25°C); 1.6 s-1 for H2O2 (mutant enzyme D222E/R390K, at pH 3.0 and 25°C); 2.5 s-1 for 2,2'-azino-bis(3-ethylbenzothiazoline-6-sulfonic acid) (mutant enzyme D222E, at pH 3.0 and 25°C); 4.3 s-1 for H2O2 (mutant enzyme D222E, at pH 3.0 and 25°C); 5 s-1 for 2,2'-azino-bis(3-ethylbenzothiazoline-6-sulfonic acid) (mutant enzyme D222E/R390K, at pH 3.0 and 25°C); 5.4 s-1 for H2O2 (wild type enzyme, at pH 3.0 and 25°C); 5.4 s-1 for 2,2'-azino-bis(3-ethylbenzothiazoline-6-sulfonic acid) (wild type enzyme, at pH 3.0 and 25°C); 7.1 s-1 for 2,2'-azino-bis(3-ethylbenzothiazoline-6-sulfonic acid) (mutant enzyme R390K, at pH 3.0 and 25°C); 13.6 s-1 for H2O2 (mutant enzyme R390K, at pH 3.0 and 25°C); 22 s-1 for Reactive Blue 19 (wild type enzyme, at pH 3.0 and 25°C)
kcat/KM: 0.0063 mM-1 s-1 for Mn2+ (wild type enzyme, at pH 3.0 and 25°C); 0.11 mM-1 s-1 for H2O2 (mutant enzyme R390A, at pH 3.0 and 25°C); 0.14 mM-1 s-1 for H2O2 (mutant enzyme D222A, at pH 3.0 and 25°C); 0.45 mM-1 s-1 for Reactive Black 5 (mutant enzyme D222A, at pH 3.0 and 25°C); 1.5 mM-1 s-1 for Reactive Black 5 (mutant enzyme D222E/R390K, at pH 3.0 and 25°C); 4.2 mM-1 s-1 for Reactive Black 5 (mutant enzyme D222E, at pH 3.0 and 25°C); 8.9 mM-1 s-1 for Reactive Black 5 (mutant enzyme R390K, at pH 3.0 and 25°C); 12 mM-1 s-1 for 2,2'-azino-bis(3-ethylbenzothiazoline-6-sulfonic acid) (mutant enzyme R390A, at pH 3.0 and 25°C); 13 mM-1 s-1 for Direct Red 80 (wild type enzyme, at pH 3.0 and 25°C); 15 mM-1 s-1 for Direct blue 71 (wild type enzyme, at pH 3.0 and 25°C); 18 mM-1 s-1 for Reactive Black 5 (mutant enzyme R390A, at pH 3.0 and 25°C); 26 mM-1 s-1 for H2O2 (mutant enzyme D222E/R390K, at pH 3.0 and 25°C); 28 mM-1 s-1 for Reactive Red 2 (wild type enzyme, at pH 3.0 and 25°C); 45 mM-1 s-1 for H2O2 (mutant enzyme D222E, at pH 3.0 and 25°C); 46 mM-1 s-1 for Reactive Black 5 (wild type enzyme, at pH 3.0 and 25°C); 140 mM-1 s-1 for H2O2 (wild type enzyme, at pH 3.0 and 25°C); 150 mM-1 s-1 for 2,2'-azino-bis(3-ethylbenzothiazoline-6-sulfonic acid) (mutant enzyme D222A, at pH 3.0 and 25°C); 290 mM-1 s-1 for 2,2'-azino-bis(3-ethylbenzothiazoline-6-sulfonic acid) (wild type enzyme, at pH 3.0 and 25°C); 330 mM-1 s-1 for 2,2'-azino-bis(3-ethylbenzothiazoline-6-sulfonic acid) (mutant enzyme D222E/R390K, at pH 3.0 and 25°C); 440 mM-1 s-1 for H2O2 (mutant enzyme R390K, at pH 3.0 and 25°C); 530 mM-1 s-1 for Reactive Blue 19 (wild type enzyme, at pH 3.0 and 25°C); 530 mM-1 s-1 for 2,2'-azino-bis(3-ethylbenzothiazoline-6-sulfonic acid) (mutant enzyme R390K, at pH 3.0 and 25°C); 770 mM-1 s-1 for 2,2'-azino-bis(3-ethylbenzothiazoline-6-sulfonic acid) (mutant enzyme D222E, at pH 3.0 and 25°C)
Variants: D222A (the mutant shows reduced catalytic efficiency with 2,2'-azino-bis(3-ethylbenzothiazoline-6-sulfonic acid), Reactive Black 5 and H2O, as compared to the wild type enzyme); D222E (the mutant shows increased catalytic efficiency with 2,2'-azino-bis(3-ethylbenzothiazoline-6-sulfonic acid) and reduced activity with Reactive Black 5 and H2O, as compared to the wild type enzyme); D222E/R390K (the mutant shows increased catalytic efficiency with 2,2'-azino-bis(3-ethylbenzothiazoline-6-sulfonic acid) and reduced activity with Reactive Black 5 and H2O, as compared to the wild type enzyme); R390A (the mutant shows reduced catalytic efficiency with 2,2'-azino-bis(3-ethylbenzothiazoline-6-sulfonic acid), Reactive Black 5 and H2O, as compared to the wild type enzyme); R390K (the mutant shows increased catalytic efficiency with 2,2'-azino-bis(3-ethylbenzothiazoline-6-sulfonic acid) and H2O and reduced activity with Reactive Black 5, as compared to the wild type enzyme)
Subunits: x * 68992, SUMO-fused enzyme, SDS-PAGE; x * 69000, calculated from amino acid sequence
pH range: 3-4 (there is no significant activity at pH 7.0)
Thermal stability: 40 °C (60% activity loss is observed after 1 h incubation at 40°C)
Crystal structure: sitting drop vapor diffusion method, using 1.6-1.95 M ammonium sulfate and 0.1 M MES or 0.1 M citrate buffer pH 6.5
Cloning: expressed in Escherichia coli BL21 AI or NEB 10beta cells
Purification: Ni-Sepharose column chromatography and Superdex 75 gel filtration
Names used: AncDyPD-b1; DyP

Dhankhar, P.; Dalal, V.; Singh, V.; Sharma, A.K.; Kumar, P. Structure of dye-decolorizing peroxidase from Bacillus subtilis in complex with veratryl alcohol (2021), Int. J. Biol. Macromol., 193, 601-608 .
Organisms: Bacillus subtilis, Bacillus subtilis 168
Substrates and products: 2,6-dimethoxyphenol + H2O2 + H+ -> oxidized 2,6-dimethoxyphenol + H2O [Bacillus subtilis, Bacillus subtilis 168]; guaiacol + H2O2 + H+ -> oxidized guaiacol + H2O [Bacillus subtilis, Bacillus subtilis 168]; veratryl alcohol + H2O2 + H+ -> veratraldehyde + H2O [Bacillus subtilis, Bacillus subtilis 168]
Cofactors: heme [Bacillus subtilis]
kcat: 0.065 s-1 for veratryl alcohol (pH and temperature not specified in the publication) [Bacillus subtilis]; 0.07 s-1 for 2,6-dimethoxyphenol (pH and temperature not specified in the publication) [Bacillus subtilis]; 0.07 s-1 for guaiacol (pH and temperature not specified in the publication) [Bacillus subtilis]
Crystal structure: in complex with veratryl alcohol [Bacillus subtilis]
Names used: DyP [Bacillus subtilis]

Linde, D.; Ayuso-Fernandez, I.; Laloux, M.; Aguiar-Cervera, J.E.; de Lacey, A.L.; Ruiz-Duenas, F.J.; Martinez, A.T. Comparing ligninolytic capabilities of bacterial and fungal dye-decolorizing peroxidases and class-II peroxidase-catalases (2021), Int. J. Mol. Sci., 22, 2629 .
Organisms: Amycolatopsis sp. ATCC 39116, Auricularia auricula-judae, Thermomonospora curvata, Thermomonospora curvata ATCC 19995
Protein: dyp2 (K7N5M8) [Amycolatopsis sp. ATCC 39116]; dyp1 (I2DBY1) [Auricularia auricula-judae]; Tcur_2987 (D1A807) [Thermomonospora curvata, Thermomonospora curvata ATCC 19995]
Substrates and products: 2,2'-azino-bis(3-ethylbenzothiazoline-6-sulfonic acid) + H2O2 + H+ -> oxidized 2,2'-azino-bis(3-ethylbenzothiazoline-6-sulfonic acid) + H2O [Auricularia auricula-judae, Thermomonospora curvata, Amycolatopsis sp. ATCC 39116, Thermomonospora curvata ATCC 19995]; 2,6-dimethoxyphenol + H2O2 + H+ -> oxidized 2,6-dimethoxyphenol + H2O [Auricularia auricula-judae, Thermomonospora curvata, Amycolatopsis sp. ATCC 39116, Thermomonospora curvata ATCC 19995]; guaiacylglycerol-beta-guaiacyl ether + H2O2 + H+ -> oxidized guaiacylglycerol-beta-guaiacyl ether + H2O [Auricularia auricula-judae, Thermomonospora curvata, Amycolatopsis sp. ATCC 39116, Thermomonospora curvata ATCC 19995]; Mn2+ + H2O2 + H+ -> Mn3+ + 2 H2O [Amycolatopsis sp. ATCC 39116]; no activity with Mn2+, veratryl alcohol and guaiacylglycerol-beta-guaiacyl ether [Auricularia auricula-judae]; no activity with veratryl alcohol and veratrylglycerol-beta-guaiacyl ether [Thermomonospora curvata, Amycolatopsis sp. ATCC 39116, Thermomonospora curvata ATCC 19995]; Reactive Blue 19 + H2O2 + H+ -> oxidized Reactive Blue 19 + H2O [Auricularia auricula-judae, Thermomonospora curvata, Amycolatopsis sp. ATCC 39116, Thermomonospora curvata ATCC 19995]; veratrylglycerol-beta-guaiacyl ether + H2O2 + H+ -> oxidized veratrylglycerol-beta-guaiacyl ether + H2O [Auricularia auricula-judae, Thermomonospora curvata, Amycolatopsis sp. ATCC 39116]
KM: 0.002 mM for 2,6-dimethoxyphenol (at pH 3.0 and 25°C) [Thermomonospora curvata]; 0.007 mM for Reactive Blue 19 (at pH 3.0 and 25°C) [Thermomonospora curvata]; 0.02 mM for Reactive Blue 19 (at pH 3.0 and 25°C) [Amycolatopsis sp. ATCC 39116]; 0.042 mM for H2O2 (at pH 3.0 and 25°C) [Amycolatopsis sp. ATCC 39116]; 0.078 mM for Mn2+ (at pH 5.0 and 25°C) [Amycolatopsis sp. ATCC 39116]; 0.08 mM for guaiacylglycerol-beta-guaiacyl ether (at pH 3.0 and 25°C) [Thermomonospora curvata]; 0.09 mM for Reactive Blue 19 (at pH 3.0 and 25°C) [Auricularia auricula-judae]; 0.123 mM for 2,2'-azino-bis(3-ethylbenzothiazoline-6-sulfonic acid) (at pH 3.0 and 25°C) [Auricularia auricula-judae]; 0.137 mM for H2O2 (at pH 3.0 and 25°C) [Auricularia auricula-judae]; 0.157 mM for H2O2 (at pH 3.0 and 25°C) [Thermomonospora curvata]; 0.165 mM for 2,2'-azino-bis(3-ethylbenzothiazoline-6-sulfonic acid) (at pH 3.0 and 25°C) [Amycolatopsis sp. ATCC 39116]; 0.177 mM for 2,6-dimethoxyphenol (at pH 3.0 and 25°C) [Amycolatopsis sp. ATCC 39116]; 0.179 mM for guaiacylglycerol-beta-guaiacyl ether (at pH 3.0 and 25°C) [Amycolatopsis sp. ATCC 39116]; 0.309 mM for 2,2'-azino-bis(3-ethylbenzothiazoline-6-sulfonic acid) (at pH 3.0 and 25°C) [Thermomonospora curvata]; 0.448 mM for veratrylglycerol-beta-guaiacyl ether (at pH 3.0 and 25°C) [Auricularia auricula-judae]; 0.703 mM for 2,6-dimethoxyphenol (at pH 3.0 and 25°C) [Auricularia auricula-judae]
kcat: 0.3 s-1 for veratrylglycerol-beta-guaiacyl ether (at pH 3.0 and 25°C) [Auricularia auricula-judae]; 1.1 s-1 for guaiacylglycerol-beta-guaiacyl ether (at pH 3.0 and 25°C) [Thermomonospora curvata]; 1.3 s-1 for Reactive Blue 19 (at pH 3.0 and 25°C) [Thermomonospora curvata]; 2.7 s-1 for 2,6-dimethoxyphenol (at pH 3.0 and 25°C) [Thermomonospora curvata]; 12 s-1 for guaiacylglycerol-beta-guaiacyl ether (at pH 3.0 and 25°C) [Amycolatopsis sp. ATCC 39116]; 26 s-1 for Reactive Blue 19 (at pH 3.0 and 25°C) [Amycolatopsis sp. ATCC 39116]; 30 s-1 for 2,2'-azino-bis(3-ethylbenzothiazoline-6-sulfonic acid) (at pH 3.0 and 25°C) [Amycolatopsis sp. ATCC 39116]; 42 s-1 for Mn2+ (at pH 5.0 and 25°C) [Amycolatopsis sp. ATCC 39116]; 46 s-1 for H2O2 (at pH 3.0 and 25°C) [Amycolatopsis sp. ATCC 39116]; 53 s-1 for 2,2'-azino-bis(3-ethylbenzothiazoline-6-sulfonic acid) (at pH 3.0 and 25°C) [Thermomonospora curvata]; 59 s-1 for H2O2 (at pH 3.0 and 25°C) [Thermomonospora curvata]; 94 s-1 for 2,6-dimethoxyphenol (at pH 3.0 and 25°C) [Amycolatopsis sp. ATCC 39116]; 120 s-1 for 2,6-dimethoxyphenol (at pH 3.0 and 25°C) [Auricularia auricula-judae]; 223 s-1 for H2O2 (at pH 3.0 and 25°C) [Auricularia auricula-judae]; 224 s-1 for Reactive Blue 19 (at pH 3.0 and 25°C) [Auricularia auricula-judae]; 225 s-1 for 2,2'-azino-bis(3-ethylbenzothiazoline-6-sulfonic acid) (at pH 3.0 and 25°C) [Auricularia auricula-judae]
kcat/KM: 0.7 mM-1 s-1 for veratrylglycerol-beta-guaiacyl ether (at pH 3.0 and 25°C) [Auricularia auricula-judae]; 14.2 mM-1 s-1 for guaiacylglycerol-beta-guaiacyl ether (at pH 3.0 and 25°C) [Thermomonospora curvata]; 67 mM-1 s-1 for guaiacylglycerol-beta-guaiacyl ether (at pH 3.0 and 25°C) [Amycolatopsis sp. ATCC 39116]; 170 mM-1 s-1 for 2,2'-azino-bis(3-ethylbenzothiazoline-6-sulfonic acid) (at pH 3.0 and 25°C) [Thermomonospora curvata]; 173 mM-1 s-1 for 2,6-dimethoxyphenol (at pH 3.0 and 25°C) [Auricularia auricula-judae]; 180 mM-1 s-1 for 2,2'-azino-bis(3-ethylbenzothiazoline-6-sulfonic acid) (at pH 3.0 and 25°C) [Amycolatopsis sp. ATCC 39116]; 200 mM-1 s-1 for Reactive Blue 19 (at pH 3.0 and 25°C) [Thermomonospora curvata]; 380 mM-1 s-1 for H2O2 (at pH 3.0 and 25°C) [Thermomonospora curvata]; 530 mM-1 s-1 for 2,6-dimethoxyphenol (at pH 3.0 and 25°C) [Amycolatopsis sp. ATCC 39116]; 540 mM-1 s-1 for Mn2+ (at pH 5.0 and 25°C) [Amycolatopsis sp. ATCC 39116]; 1100 mM-1 s-1 for H2O2 (at pH 3.0 and 25°C) [Amycolatopsis sp. ATCC 39116]; 1300 mM-1 s-1 for 2,6-dimethoxyphenol (at pH 3.0 and 25°C) [Thermomonospora curvata]; 1300 mM-1 s-1 for Reactive Blue 19 (at pH 3.0 and 25°C) [Amycolatopsis sp. ATCC 39116]; 1600 mM-1 s-1 for H2O2 (at pH 3.0 and 25°C) [Auricularia auricula-judae]; 1800 mM-1 s-1 for 2,2'-azino-bis(3-ethylbenzothiazoline-6-sulfonic acid) (at pH 3.0 and 25°C) [Auricularia auricula-judae]; 2400 mM-1 s-1 for Reactive Blue 19 (at pH 3.0 and 25°C) [Auricularia auricula-judae]
Names used: dye-decolorizing peroxidase [Auricularia auricula-judae, Thermomonospora curvata, Amycolatopsis sp. ATCC 39116]; DyP-I [Thermomonospora curvata]; DyP-V [Auricularia auricula-judae, Amycolatopsis sp. ATCC 39116]; DyP2 [Amycolatopsis sp. ATCC 39116]

Rai, A.; Klare, J.P.; Reinke, P.Y.A.; Englmaier, F.; Fohrer, J.; Fedorov, R.; Taft, M.H.; Chizhov, I.; Curth, U.; Plettenburg, O.; Manstein, D.J. Structural and biochemical characterization of a dye-decolorizing peroxidase from Dictyostelium discoideum (2021), Int. J. Mol. Sci., 22, 6265 .
Organisms: Dictyostelium discoideum
Protein: DDB_G0273083;DDB_G0273789 (Q556V8)
Substrates and products: 2,2'-azino-bis(3-ethylbenzothiazoline-6-sulfonic acid) + H2O2 + H+ -> oxidized 2,2'-azino-bis(3-ethylbenzothiazoline-6-sulfonic acid) + H2O; guaiacylglycerol-beta-guaiacyl ether + H2O2 + H+ -> oxidized guaiacylglycerol-beta-guaiacyl ether + H2O; pyrogallol + H2O2 + H+ -> oxidized pyrogallol + H2O; Reactive Blue 4 + H2O2 + H+ -> oxidized Reactive Blue 4 + H2O; veratryl alcohol + H2O2 + H+ -> veratraldehyde + H2O
Cofactors: heme
KM: 0.04 mM for Reactive Blue 4 (at pH 3.0 and 25°C); 0.166 mM for veratryl alcohol (at pH 4.0 and 25°C); 0.37 mM for H2O2 (at pH 4.0 and 25°C); 4.1 mM for 2,2'-azino-bis(3-ethylbenzothiazoline-6-sulfonic acid) (at pH 4.0 and 25°C); 119 mM for pyrogallol (at pH 4.0 and 25°C)
kcat: 0.000338 s-1 for veratryl alcohol (at pH 4.0 and 25°C); 5.2 s-1 for Reactive Blue 4 (at pH 3.0 and 25°C); 7.9 s-1 for pyrogallol (at pH 4.0 and 25°C); 89.9 s-1 for 2,2'-azino-bis(3-ethylbenzothiazoline-6-sulfonic acid) (at pH 4.0 and 25°C); 93.65 s-1 for H2O2 (at pH 4.0 and 25°C)
kcat/KM: 0.00203 mM-1 s-1 for veratryl alcohol (at pH 4.0 and 25°C); 0.06638 mM-1 s-1 for pyrogallol (at pH 4.0 and 25°C); 21.9 mM-1 s-1 for 2,2'-azino-bis(3-ethylbenzothiazoline-6-sulfonic acid) (at pH 4.0 and 25°C); 130 mM-1 s-1 for Reactive Blue 4 (at pH 3.0 and 25°C); 253 mM-1 s-1 for H2O2 (at pH 4.0 and 25°C)
Subunits: homodimer
pH optimum: 3 (optimum pH for oxidation of Reactive Blue 4); 4 (optimum pH for oxidation of 2,2'-azino-bis(3-ethylbenzothiazoline-6-sulfonic acid), pyrogallol and veratryl alcohol)
Thermal stability: 20-40 °C (the enzyme remains stable from 20-40°C)
Crystal structure: enzyme in the absence of substrate as well as in the presence of potassium cyanide and veratryl alcohol, hanging drop vapor diffusion method, using 2.4 M sodium malonate pH 7.0
Cloning: expressed in Escherichia coli Rosetta(DE3)pLysS cells
Names used: dye-decolorizing peroxidase; DyPA

Sugawara, K.; Yoshida, T.; Hirashima, R.; Toriumi, R.; Akiyama, H.; Kakuta, Y.; Ishige, Y.; Sugano, Y. Characterization of class V DyP-type peroxidase SaDyP1 from Streptomyces avermitilis and evaluation of SaDyPs expression in mycelium (2021), Int. J. Mol. Sci., 22, 8683 .
Organisms: Streptomyces avermitilis, Streptomyces avermitilis ATCC31267
Substrates and products: 2,2'-azino-bis(3-ethylbenzothiazoline-6-sulfonic acid) + H2O2 + H+ -> oxidized 2,2'-azino-bis(3-ethylbenzothiazoline-6-sulfonic acid) + H2O [Streptomyces avermitilis, Streptomyces avermitilis ATCC31267]; 2,6-dimethoxyphenol + H2O2 + H+ -> oxidized 2,6-dimethoxyphenol + H2O [Streptomyces avermitilis, Streptomyces avermitilis ATCC31267]; Acid Blue 324 + H2O2 + H+ -> oxidized Acid Blue 324 + H2O [Streptomyces avermitilis, Streptomyces avermitilis ATCC31267]; no activity with AQ-2, M303, Reactive Black 5, and Reactive Red 33 [Streptomyces avermitilis, Streptomyces avermitilis ATCC31267]
Cofactors: heme [Streptomyces avermitilis]
Inhibitors (-): 2,2'-azino-bis(3-ethylbenzothiazoline-6-sulfonic acid) [Streptomyces avermitilis]
Ki: 13 mM for 2,2'-azino-bis(3-ethylbenzothiazoline-6-sulfonic acid) (at pH 4.0 and 25°C) [Streptomyces avermitilis]
KM: 0.049 mM for Acid Blue 324 (at pH 4.5 and 25°C) [Streptomyces avermitilis]; 0.61 mM for 2,6-dimethoxyphenol (at pH 4.0 and 25°C) [Streptomyces avermitilis]; 1.2 mM for 2,2'-azino-bis(3-ethylbenzothiazoline-6-sulfonic acid) (at pH 4.0 and 25°C) [Streptomyces avermitilis]
kcat: 0.23 s-1 for 2,6-dimethoxyphenol (at pH 4.0 and 25°C) [Streptomyces avermitilis]; 0.79 s-1 for Acid Blue 324 (at pH 4.5 and 25°C) [Streptomyces avermitilis]; 2.8 s-1 for 2,2'-azino-bis(3-ethylbenzothiazoline-6-sulfonic acid) (at pH 4.0 and 25°C) [Streptomyces avermitilis]
kcat/KM: 0.38 mM-1 s-1 for 2,6-dimethoxyphenol (at pH 4.0 and 25°C) [Streptomyces avermitilis]; 2.4 mM-1 s-1 for 2,2'-azino-bis(3-ethylbenzothiazoline-6-sulfonic acid) (at pH 4.0 and 25°C) [Streptomyces avermitilis]; 16 mM-1 s-1 for Acid Blue 324 (at pH 4.5 and 25°C) [Streptomyces avermitilis]
Source tissue: aerial mycelium [Streptomyces avermitilis]
Subunits: x * 50000, His6-tagged enzyme, SDS-PAGE [Streptomyces avermitilis]; x * 49400, His6-tagged enzyme, calculated from amino acid sequence [Streptomyces avermitilis]
pH optimum: 4 (the enzyme shows the highest activity for 2,6-dimethoxyphenol at pH 4.0) [Streptomyces avermitilis]; 4.5 (the enzyme shows the highest activity for 2,2'-azino-bis(3-ethylbenzothiazoline-6-sulfonic acid) or Acid Blue 324 at pH 4.5) [Streptomyces avermitilis]
Thermal stability: 30-60 °C (the enzyme retains almost all of its initial activity against 2,2'-azino-bis(3-ethylbenzothiazoline-6-sulfonic acid) (ABTS) and 2,6-dimethoxyphenol after incubation at 30°C or 40°C for 2 h. The peroxidase activity of the enzyme against ABTS significantly decreases after incubating at 50°C for 1 h and is almost completely lost following incubation at 60°C for 30 min. On the other hand, the activity of the enzyme against 2,6-dimethoxyphenol is maintained at 50°C) [Streptomyces avermitilis]
Purification: Ni-NTA agarose column chromatography and Superdex 75pg gel filtration [Streptomyces avermitilis]
Names used: dye-decolorizing peroxidase [Streptomyces avermitilis]; DyP1 [Streptomyces avermitilis]

Nys, K.; Pfanzagl, V.; Roefs, J.; Obinger, C.; Van Doorslaer, S. In vitro heme coordination of a dye-decolorizing peroxidase - The interplay of key amino acids, pH, buffer and glycerol (2021), Int. J. Mol. Sci., 22, 9849 .
Organisms: Klebsiella pneumoniae
Protein: A0A0W8ATM9
Substrates and products: 2,2'-azino-bis(3-ethylbenzothiazoline-6-sulfonic acid) + H2O2 + H+ -> oxidized 2,2'-azino-bis(3-ethylbenzothiazoline-6-sulfonic acid) + H2O; Acid Blue 62 + H2O2 + H+ -> oxidized Acid Blue 62 + H2O; Reactive Black 5 + H2O2 + H+ -> oxidized Reactive Black 5 + H2O
Cofactors: heme
Variants: D143A (active site mutant); D143A/R232A (active site mutant); R232A (active site mutant)
Subunits: homodimer
Names used: dye-decolorizing peroxidase; DyP

Guo, W.; Xu, J.; Wu, S.; Gao, S.; Wen, G.; Tan, X.; Lin, Y. Design and engineering of an efficient peroxidase using myoglobin for dye decolorization and lignin bioconversion (2022), Int. J. Mol. Sci., 23, 413 .
Organisms: Physeter catodon
Substrates and products: 2,2'-azino-bis(3-ethylbenzothiazoline-6-sulfonic acid) + H2O2 + H+ -> oxidized 2,2'-azino-bis(3-ethylbenzothiazoline-6-sulfonic acid) + H2O; Amaranth + H2O2 + H+ -> oxidized Amaranth + H2O (82% decolorization after 30 min); Brilliant Blue R + H2O2 + H+ -> oxidized Brilliant Blue R + H2O (54% decolorization after 1 h); guaiacol + H2O2 + H+ -> oxidized guaiacol + H2O; guaiacylglycerol-beta-guaiacyl ether + H2O2 + H+ -> oxidized guaiacylglycerol-beta-guaiacyl ether + H2O; Kraft lignin + H2O2 + H+ -> oxidized Kraft lignin + H2O; Malachite Green + H2O2 + H+ -> oxidized Malachite Green + H2O (94% decolorization after 1 h); Reactive Black 5 + H2O2 + H+ -> oxidized Reactive Black 5 + H2O (54% decolorization after 30 min); Reactive Blue 19 + H2O2 + H+ -> oxidized Reactive Blue 19 + H2O (85% decolorization after less than 10 s); Reactive Orange 16 + H2O2 + H+ -> oxidized Reactive Orange 16 + H2O (70% decolorization after 30 min)
Cofactors: heme
KM: 0.06 mM for 2,2'-azino-bis(3-ethylbenzothiazoline-6-sulfonic acid) (at pH 7.0 and 25°C); 0.11 mM for guaiacol (at pH 7.0 and 25°C); 5.5 mM for H2O2 (at pH 7.0 and 25°C)
kcat: 11 s-1 for guaiacol (at pH 7.0 and 25°C); 40.6 s-1 for H2O2 (at pH 7.0 and 25°C); 76.8 s-1 for 2,2'-azino-bis(3-ethylbenzothiazoline-6-sulfonic acid) (at pH 7.0 and 25°C)
kcat/KM: 103.4 mM-1 s-1 for guaiacol (at pH 7.0 and 25°C); 1276.57 mM-1 s-1 for 2,2'-azino-bis(3-ethylbenzothiazoline-6-sulfonic acid) (at pH 7.0 and 25°C)
Cloning: expressed in Escherichia coli BL21(DE3) cells
Names used: DyP; YRW2 Mb (myoglobin mutant F43Y/T67R/P88W/F138W exhibiting considerably enhanced dye decolorizing peroxidase activity)

Li, F.; Shao, R.; Mao, Y.; Yu, W.; Yu, H. Enzyme cascade reaction involving lytic polysaccharide monooxygenase and dye-decolorizing peroxidase for chitosan functionalization (2021), J. Agric. Food Chem., 69, 1049-1056 .
Organisms: Pleurotus ostreatus, Pleurotus ostreatus HAUCC 162
Substrates and products: 2,2'-azino-bis(3-ethylbenzothiazoline-6-sulfonic acid) + H2O2 + H+ -> oxidized 2,2'-azino-bis(3-ethylbenzothiazoline-6-sulfonic acid) + H2O [Pleurotus ostreatus, Pleurotus ostreatus HAUCC 162]; gallic acid + H2O2 + H+ -> oxidized gallic acid + H2O [Pleurotus ostreatus, Pleurotus ostreatus HAUCC 162]
KM: 0.03246 mM for H2O2 (at pH 6.0 and 28°C) [Pleurotus ostreatus]; 0.1128 mM for gallic acid (at pH 6.0 and 28°C) [Pleurotus ostreatus]
kcat: 15.22 s-1 for gallic acid (at pH 6.0 and 28°C) [Pleurotus ostreatus]; 118.43 s-1 for H2O2 (at pH 6.0 and 28°C) [Pleurotus ostreatus]
kcat/KM: 130 mM-1 s-1 for gallic acid (at pH 6.0 and 28°C) [Pleurotus ostreatus]; 3650 mM-1 s-1 for H2O2 (at pH 6.0 and 28°C) [Pleurotus ostreatus]
Cloning: expressed in Pichia pastoris strain X33 and in Escherichia coli Rosetta (DE3) cells [Pleurotus ostreatus]
Names used: dye-decolorizing peroxidase [Pleurotus ostreatus]; DyP [Pleurotus ostreatus]

de Eugenio, L.I.; Peces-Perez, R.; Linde, D.; Prieto, A.; Barriuso, J.; Ruiz-Duenas, F.J.; Martinez, M.J. Characterization of a dye-decolorizing peroxidase from Irpex lacteus expressed in Escherichia coli An enzyme with wide substrate specificity able to transform lignosulfonates (2021), J. Fungi (Basel), 7, 325 .
Organisms: Irpex lacteus
Substrates and products: 2,2'-azino-bis(3-ethylbenzothiazoline-6-sulfonic acid) + H2O2 + H+ -> oxidized 2,2'-azino-bis(3-ethylbenzothiazoline-6-sulfonic acid) + H2O; 2,6-dimethoxyphenol + H2O2 + H+ -> oxidized 2,6-dimethoxyphenol + H2O; lignosulfate + H2O2 + H+ -> oxidized lignosulfate + H2O; Mn2+ + H2O2 + H+ -> Mn3+ + 2 H2O; Reactive Black 5 + H2O2 + H+ -> oxidized Reactive Black 5 + H2O; Reactive Blue 19 + H2O2 + H+ -> oxidized Reactive Blue 19 + H2O; veratryl alcohol + H2O2 + H+ -> veratraldehyde + H2O
Cofactors: heme
Inhibitors (-): H2O2 (the protein becomes progressively inactivated with increasing incubation time and peroxide concentration, detecting the highest inactivation above 100000 molar equivalents. Around 80% inactivation is observed with 3000 molar equivalents in 5 min, and the protein is completely deactivated after 10 min. The activity of the recombinant protein falls below 20% in 60 min of incubation at all the hydrogen peroxide concentrations tested)
KM: 0.0015 mM for 2,2'-azino-bis(3-ethylbenzothiazoline-6-sulfonic acid) (recombinant wild type enzyme, at pH 3.0 and 25°C); 0.009 mM for Reactive Blue 19 (recombinant wild type enzyme, at pH 3.5 and 25°C); 0.0112 mM for Reactive Black 5 (native wild type enzyme, at pH 3.0 and 25°C); 0.0119 mM for Reactive Black 5 (recombinant wild type enzyme, at pH 3.0 and 25°C); 0.0135 mM for Reactive Blue 19 (native wild type enzyme, at pH 3.5 and 25°C); 0.028 mM for 2,2'-azino-bis(3-ethylbenzothiazoline-6-sulfonic acid) (native wild type enzyme, at pH 3.0 and 25°C); 0.0395 mM for H2O2 (recombinant wild type enzyme, with 2,2'-azino-bis(3-ethylbenzothiazoline-6-sulfonic acid) as cosubstrate, at pH 3.0 and 25°C); 0.0726 mM for 2,6-dimethoxyphenol (native wild type enzyme, at pH 2.0 and 25°C); 0.0795 mM for H2O2 (native wild type enzyme, with 2,2'-azino-bis(3-ethylbenzothiazoline-6-sulfonic acid) as cosubstrate, at pH 3.0 and 25°C); 0.082 mM for Mn2+ (recombinant wild type enzyme, at pH 4.5 and 25°C); 0.2938 mM for Mn2+ (native wild type enzyme, at pH 4.5 and 25°C); 0.386 mM for 2,6-dimethoxyphenol (recombinant wild type enzyme, at pH 2.0 and 25°C); 3.61 mM for veratryl alcohol (native wild type enzyme, at pH 2.0 and 25°C); 6.88 mM for veratryl alcohol (recombinant wild type enzyme, at pH 2.0 and 25°C)
kcat: 1.2 s-1 for Mn2+ (recombinant wild type enzyme, at pH 4.5 and 25°C); 1.8 s-1 for Mn2+ (native wild type enzyme, at pH 4.5 and 25°C); 2.7 s-1 for veratryl alcohol (native wild type enzyme, at pH 2.0 and 25°C); 3.9 s-1 for veratryl alcohol (recombinant wild type enzyme, at pH 2.0 and 25°C); 11.9 s-1 for Reactive Black 5 (native wild type enzyme, at pH 3.0 and 25°C); 12.9 s-1 for Reactive Black 5 (recombinant wild type enzyme, at pH 3.0 and 25°C); 49.8 s-1 for 2,2'-azino-bis(3-ethylbenzothiazoline-6-sulfonic acid) (recombinant wild type enzyme, at pH 3.0 and 25°C); 58.5 s-1 for Reactive Blue 19 (recombinant wild type enzyme, at pH 3.5 and 25°C); 70.9 s-1 for 2,6-dimethoxyphenol (native wild type enzyme, at pH 2.0 and 25°C); 79.9 s-1 for Reactive Blue 19 (native wild type enzyme, at pH 3.5 and 25°C); 94.5 s-1 for 2,6-dimethoxyphenol (recombinant wild type enzyme, at pH 2.0 and 25°C); 145.3 s-1 for H2O2 (recombinant wild type enzyme, with 2,2'-azino-bis(3-ethylbenzothiazoline-6-sulfonic acid) as cosubstrate, at pH 3.0 and 25°C); 224 s-1 for 2,2'-azino-bis(3-ethylbenzothiazoline-6-sulfonic acid) (native wild type enzyme, at pH 3.0 and 25°C); 419 s-1 for H2O2 (native wild type enzyme, with 2,2'-azino-bis(3-ethylbenzothiazoline-6-sulfonic acid) as cosubstrate, at pH 3.0 and 25°C)
kcat/KM: 0.57 mM-1 s-1 for veratryl alcohol (recombinant wild type enzyme, at pH 2.0 and 25°C); 0.83 mM-1 s-1 for veratryl alcohol (native wild type enzyme, at pH 2.0 and 25°C); 6.1 mM-1 s-1 for Mn2+ (native wild type enzyme, at pH 4.5 and 25°C); 14.1 mM-1 s-1 for Mn2+ (recombinant wild type enzyme, at pH 4.5 and 25°C); 240 mM-1 s-1 for 2,6-dimethoxyphenol (recombinant wild type enzyme, at pH 2.0 and 25°C); 970 mM-1 s-1 for 2,6-dimethoxyphenol (native wild type enzyme, at pH 2.0 and 25°C); 1100 mM-1 s-1 for Reactive Black 5 (native wild type enzyme, at pH 3.0 and 25°C); 1100 mM-1 s-1 for Reactive Black 5 (recombinant wild type enzyme, at pH 3.0 and 25°C); 3680 mM-1 s-1 for H2O2 (recombinant wild type enzyme, with 2,2'-azino-bis(3-ethylbenzothiazoline-6-sulfonic acid) as cosubstrate, at pH 3.0 and 25°C); 5300 mM-1 s-1 for H2O2 (native wild type enzyme, with 2,2'-azino-bis(3-ethylbenzothiazoline-6-sulfonic acid) as cosubstrate, at pH 3.0 and 25°C); 5900 mM-1 s-1 for Reactive Blue 19 (native wild type enzyme, at pH 3.5 and 25°C); 6500 mM-1 s-1 for Reactive Blue 19 (recombinant wild type enzyme, at pH 3.5 and 25°C); 8000 mM-1 s-1 for 2,2'-azino-bis(3-ethylbenzothiazoline-6-sulfonic acid) (native wild type enzyme, at pH 3.0 and 25°C); 33000 mM-1 s-1 for 2,2'-azino-bis(3-ethylbenzothiazoline-6-sulfonic acid) (recombinant wild type enzyme, at pH 3.0 and 25°C)
Subunits: x * 50000, SDS-PAGE
pH optimum: 3 (Reactive Blue 19 and Reactive Black 5 decolorization and 2,2'-azino-bis(3-ethylbenzothiazoline-6-sulfonic acid) oxidation are maximal at pH 3.0)
pI: 4.1 (isoelectric focusing)
pH stability: 3-6 (the enzyme is very stable between pH 3.0-6.0 at 4°C, keeping 90% activity after 168 incubation. At 25°C, the enzyme retains 90% activity between pH 5.0 and 6.0 and 60% and 20% at pH 3.0 and 4.0, respectively, after 70 h incubation)
Thermal stability: 30-65 °C (the T50 index is adjusted to 48.3°C, after 10 min incubation between 30 and 65°C)
Cloning: expressed in Escherichia coli BL21(DE3) pLysS cells
Purification: resource Q column chromatography
Renaturation: using 1.6 mM GSSG, 0.16 M urea, 0.01 mM hemin, Britton-Robinson buffer pH 6.5, at 4°C
Names used: dye-decolorizing peroxidase; DyP